Signaling events regulated by Ret tyrosine kinase
Source: NCI Pathway Interaction Database, through Pathway Commons. Organism: Homo sapiens.
Genes (37): BCAR1, CREB1, CRK, DOK1, DOK4, DOK5, DOK6, FRS2, GAB1, GDNF, GFRA1, GRB10, GRB2, GRB7, HRAS, IRS1, JUN, MAPK1, MAPK3, MAPK8, NCK1, PDLIM7, PIK3CA, PIK3R1, PRKACA, PRKCA, PTK2, PTPN11, PXN, RAC1, RAP1A, RASA1, RET, SHANK3, SHC1, SOS1, SRC
Small molecules (3): Ca ++; GTP; sphingosine 1-phosphate
The pairs below are inferred automatically from reactions and complexes. Any citations are for those, not for the pair itself.

Relations between its molecules:
Ca ++ affects MAPK1, MAPK3 [PMID 1330321, 7898932, 7992057, 8223433, 8226933, 8248196 and 72 more].
GTP affects MAPK1, MAPK3 [PMID 1330321, 7898932, 7992057, 8223433, 8226933, 8248196 and 68 more]; MAPK8 [PMID 7600581, 7600582, 7652575, 8805275, 8878481, 8910292 and 43 more]; PIK3CA [PMID 1375946, 1381348, 1655887, 1718989, 7499247, 7509794 and 56 more]; PIK3R1 [PMID 1375946, 1381348, 1655887, 1718989, 7499247, 7509794 and 62 more].
sphingosine 1-phosphate affects MAPK1, MAPK3 [PMID 1330321, 7898932, 7992057, 8223433, 8226933, 8248196 and 71 more]; MAPK8 [PMID 7600581, 7600582, 7652575, 8805275, 8910292, 9108083 and 18 more]; RAC1 [PMID 7627555, 9808620, 9854026, 9860979, 10640397, 10727406 and 50 more].
DOK1 changes the state of HRAS [PMID 7717978, 7806540, 7809106, 7983051, 8114695, 8144662 and 10 more].
DOK4 changes the state of RAP1A [PMID 16820412].
GAB1 changes the state of PIK3CA [PMID 1375946, 1381348, 1652056, 1718989, 7499247, 7513258 and 70 more]; PIK3R1 [PMID 1375946, 1381348, 1718989, 7499247, 7513258, 7629060 and 43 more].
GDNF changes the state of BCAR1 [PMID 10208419]; CREB1 [PMID 10915780, 11002419, 36565944]; HRAS [PMID 1371879, 1377053, 1569084, 1721591, 1898771, 7637786 and 107 more]; PIK3CA, PIK3R1 [PMID 1375946, 1381348, 1718989, 7499247, 7513258, 8383963 and 27 more]; PTK2 [PMID 10208419, 12213621, 15657578, 16153436, 17136323, 18194434 and 3 more]; RAP1A [PMID 16820412].
GFRA1 changes the state of BCAR1 [PMID 10208419]; CREB1 [PMID 10915780, 11002419]; HRAS [PMID 1371879, 1377053, 1569084, 1721591, 1898771, 7637786 and 107 more]; PIK3CA, PIK3R1 [PMID 1375946, 1381348, 1718989, 7499247, 7513258, 8383963 and 27 more]; RAP1A [PMID 16820412].
GRB2 changes the state of CREB1 [PMID 10915780, 11002419]; HRAS [PMID 1371879, 1377053, 1379346, 1460037, 1532814, 1549362 and 247 more]; PIK3CA [PMID 1375946, 1381348, 1652056, 1718989, 7499247, 7513258 and 62 more]; PIK3R1 [PMID 1375946, 1381348, 1718989, 7499247, 7513258, 8383963 and 35 more].
HRAS changes the state of PIK3CA [PMID 1375946, 1381348, 1652056, 1718989, 7499247, 7513258 and 55 more]; PIK3R1 [PMID 1375946, 1381348, 1718989, 7499247, 7513258, 8052307 and 28 more].
IRS1 changes the state of HRAS [PMID 1371879, 1377053, 1569084, 1721591, 1898771, 7637786 and 107 more]; PIK3CA, PIK3R1 [PMID 1375946, 1381348, 1718989, 7499247, 7499365, 7513258 and 36 more].
Each of MAPK1, MAPK3 changes the state of JUN [PMID 1496019, 1922387, 7600582, 7737130, 7744008, 7992057 and 167 more].
MAPK8 changes the state of JUN [PMID 1496019, 1922387, 7600582, 7652575, 7737130, 7744008 and 198 more].
NCK1 changes the state of HRAS [PMID 7806540, 7809106, 7983051, 8114695, 8144662, 8196603 and 6 more].
PIK3CA changes the state of BCAR1 [PMID 10208419]; RAC1 [PMID 1374684, 1381348, 1652056, 2466336, 2833705, 7543144 and 277 more].
PIK3R1 changes the state of BCAR1 [PMID 10208419]; RAC1 [PMID 1372019, 1374684, 1381348, 1652056, 2466336, 2833705 and 351 more].
PRKACA changes the state of GDNF, GFRA1 [PMID 11886862, 15966897, 17050626, 20682772]; RET [PMID 11886862, 15966897, 17050626, 19369195, 20682772, 21983960 and 3 more].
PRKCA changes the state of MAPK1, MAPK3 [PMID 1330321, 7898932, 7992057, 8223433, 8226933, 8248196 and 70 more]; RAC1 [PMID 9854026, 10640397, 10734086, 11150298, 12588974, 12810709 and 5 more].
RAC1 changes the state of MAPK8 [PMID 7600581, 7600582, 7652575, 8805275, 8878481, 8910292 and 50 more]; PIK3CA, PIK3R1 [PMID 1375946, 1381348, 1718989, 7499247, 7513258, 8383963 and 27 more].
RAP1A changes the state of MAPK1, MAPK3 [PMID 1330321, 3287375, 7898932, 7992057, 8223433, 8226933 and 102 more].
RASA1 changes the state of HRAS [PMID 1460037, 1532814, 1549362, 1604323, 1645724, 2116237 and 62 more].
RET changes the state of BCAR1 [PMID 10208419]; CREB1 [PMID 10915780, 11002419]; HRAS [PMID 1371879, 1377053, 1569084, 1721591, 1898771, 7637786 and 107 more]; PIK3CA [PMID 1375946, 1381348, 1718989, 7499247, 7513258, 8383963 and 27 more]; PIK3R1 [PMID 1375946, 1381348, 1718989, 7499247, 7513258, 8383963 and 28 more]; RAP1A [PMID 16820412].
SHANK3 changes the state of PIK3CA, PIK3R1 [PMID 1375946, 1381348, 1718989, 7499247, 7513258, 8383963 and 27 more].
SHC1 changes the state of CREB1 [PMID 10915780, 11002419]; HRAS [PMID 1371879, 1377053, 1379346, 1460037, 1532814, 1549362 and 245 more]; PIK3CA [PMID 1375946, 1381348, 1652056, 1718989, 7499247, 7508938 and 67 more]; PIK3R1 [PMID 1375946, 1381348, 1718989, 7499247, 7508938, 7513258 and 39 more].
SOS1 changes the state of CREB1 [PMID 10915780, 11002419]; HRAS [PMID 1371879, 1377053, 1379346, 1460037, 1532814, 1549362 and 261 more]; PIK3CA [PMID 1375946, 1381348, 1652056, 1718989, 7499247, 7513258 and 55 more]; PIK3R1 [PMID 1375946, 1381348, 1718989, 7499247, 7513258, 8383963 and 27 more].
SRC changes the state of GDNF, GFRA1 [PMID 15286081]; RET [PMID 8637703, 10445857, 11713247, 11956105, 12444552, 14711813 and 17 more].
Each of BCAR1, DOK1, NCK1, RASA1 controls phosphorylation of MAPK8 [PMID 7600581, 7600582, 7652575, 8805275, 8910292, 9108083 and 18 more].
CRK controls phosphorylation of MAPK8 [PMID 7600581, 7600582, 7652575, 8805275, 8910292, 9108083 and 22 more].
Each of GDNF, GFRA1 controls phosphorylation of CRK, PXN [PMID 10208419]; MAPK8 [PMID 7600581, 7600582, 7652575, 8805275, 8910292, 9108083 and 18 more]; PTK2 [PMID 10208419, 15657578, 16153436].
GRB2 controls phosphorylation of MAPK1, MAPK3 [PMID 1330321, 7898932, 7992057, 8223433, 8226933, 8248196 and 72 more].
Each of IRS1, PRKCA, RAP1A, SHC1, SOS1 controls phosphorylation of MAPK1, MAPK3 [PMID 1330321, 7898932, 7992057, 8223433, 8226933, 8248196 and 68 more].
Each of MAPK1, MAPK3 controls phosphorylation of JUN [PMID 1496019, 1922387, 7600582, 7737130, 7744008, 7992057 and 160 more].
MAPK8 controls phosphorylation of JUN [PMID 1496019, 1922387, 7600582, 7652575, 7737130, 7744008 and 188 more].
Each of PIK3CA, PIK3R1 controls phosphorylation of CRK, PXN [PMID 10208419].
PRKACA controls phosphorylation of RET [PMID 11886862, 15966897, 17050626, 19369195, 20682772, 21983960 and 3 more].
RAC1 controls phosphorylation of MAPK8 [PMID 7600581, 7600582, 7652575, 8805275, 8878481, 8910292 and 50 more].
RET controls phosphorylation of CRK, PXN [PMID 10208419]; MAPK8 [PMID 7600581, 7600582, 7652575, 7839144, 8137421, 8805275 and 221 more]; PTK2 [PMID 7597091, 10208419, 10821872, 10958798, 11027591, 11035755 and 177 more].
SRC controls phosphorylation of DOK6 [PMID 15286081]; MAPK8 [PMID 7600581, 7600582, 7652575, 8805275, 8910292, 9108083 and 18 more].
Found in complexes with one another: GAB1, GDNF, GFRA1, GRB2, RET, SHC1 [PMID 7556090, 8112292, 9716598, 11377828, 15689573, 16621671].
Found in complexes with one another: DOK1, GDNF, GFRA1, NCK1, RASA1, RET.
Found in complexes with one another: FRS2, GDNF, GFRA1, GRB2, PTPN11, RET [PMID 8943348, 15689573].
Found in complexes with one another: GDNF, GFRA1, GRB2, RET, SHC1, SOS1 [PMID 8112292, 9489702, 9716598, 11071869, 11377828, 11777939 and 6 more].
Found in complexes with one another: GDNF, GFRA1, GRB2, RET, SHANK3.
Found in complexes with one another: DOK4, GDNF, GFRA1, RET.
Found in complexes with one another: DOK5, GDNF, GFRA1, RET.
Found in complexes with one another: DOK6, GDNF, GFRA1, RET.
Found in complexes with one another: GDNF, GFRA1, GRB10, RET.
Found in complexes with one another: GDNF, GFRA1, GRB7, RET.
Found in complexes with one another: GDNF, GFRA1, IRS1, RET.
Found in complexes with one another: GDNF, GFRA1, PDLIM7, RET.
Found in complexes with one another: GDNF, GFRA1, PRKCA, RET.
Found in complexes with one another: BCAR1, CRK, PXN [PMID 11071869, 11113628, 11146654, 17038317].
Found in complexes with one another: PIK3CA, PIK3R1 [PMID 10372961, 10508235, 11114738, 13678960, 14681455, 15689573 and 7 more].